Caption: Overview of significant microglial metabolic alterations in glycolysis, PPP, glycerol phosphate shunt, and TCA cycle in response to LPS and IL4 treatments. Graphs represent relative concentrations of the following metabolites: (A) Glycerol‐3‐phosphate (glycerol phosphate shunt); (B) d‐Fructose bisphosphate (glycolysis); (C) Phosphoglycerate (glycolysis); (D) Phosphoenolpyruvic acid (glycolysis); (E) 6‐Phosphogluconolactone (pentose phosphate pathway, PPP); (F) D‐Erythose‐4‐phosphate (PPP); (G) S‐lactosylglutathione (pyruvaldehyde degradation); (H) Malic acid (tricarboxylic acid (TCA) cycle); (I) Succinic acid (TCA cycle); (J) Itaconic acid (TCA cycle). Data are from n = 10 Petri dishes, LPS (100 ng/mL, 6 h), or IL4 (20 ng/mL, 6 h)‐treated groups from the same passage N = 1
Paper: Metabolic Profiling Reveals a Glycolytic Shift and an IRG1/Itaconate/NF2L2 Axis Regulating Neurotoxic Oxidative Stress in Inflammatory Microglia. Pinelopi Engskog‐Vlachos, et al. J Neurochem. 2025 Sep 05;169(9). PMC12413559, F3
Pathway figure: Significant microglial metabolic alterations in glycolysis, PPP, glycerol phosphate shunt, and TCA cycle in response to LPS and IL4 treatments
